Tetrahydrofolate interconversion in Brucella melitensis biotype 2 (strain ATCC 23457)

Class: One-carbon metabolism

Member: Bifunctional protein FolD, gene folD (BMEA_B0759), UniProt C0RLT3, EC 1.5.1.5, 3.5.4.9
  (6R)-5,10-methylene-5,6,7,8-tetrahydrofolate + NADP(+) = (6R)-5,10-methenyltetrahydrofolate + NADPH [RHEA:22812]
  (6R)-5,10-methenyltetrahydrofolate + H2O = (6R)-10-formyltetrahydrofolate + H(+) [RHEA:23700]
  Function: Catalyzes the oxidation of 5,10-methylenetetrahydrofolate to 5,10-methenyltetrahydrofolate and then the hydrolysis of 5,10-methenyltetrahydrofolate to 10-formyltetrahydrofolate.
  Evidence for the pathway: by sequence model
Member: Serine hydroxymethyltransferase, gene glyA (BMEA_A0804), UniProt C0RIA2, EC 2.1.2.1
  (6R)-5,10-methylene-5,6,7,8-tetrahydrofolate + glycine + H2O = (6S)-5,6,7,8-tetrahydrofolate + L-serine [RHEA:15481]
  Cofactors: pyridoxal 5'-phosphate
  Location: Cytoplasm
  Function: Catalyzes the reversible interconversion of serine and glycine with tetrahydrofolate (THF) serving as the one-carbon carrier. This reaction serves as the major source of one-carbon groups required for the biosynthesis of purines, thymidylate, methionine, and other important biomolecules. Also exhibits THF-independent aldolase activity toward beta-hydroxyamino acids, producing glycine and aldehydes, via a retro-aldol mechanism.
  Evidence for the pathway: by sequence model
